Level of organisation: Organ
Organ: blood plasma
Component: object Luteinizing hormone (CHEBI:81568), action decreased
Component: object Follicle stimulating hormone (CHEBI:81569), action decreased
Upstream events: Agonism, Androgen receptor
Downstream events: Reduction, Testosterone synthesis by ovarian theca cells
Life stages: Not Otherwise Specified
Sex: Unspecific

Name: Reduction, Gonadotropins, circulating concentrations
Key event 129, AOP-Wiki

Part of:
- Androgen receptor agonism leading to reproductive dysfunction (in repeat-spawning fish) (AOP 23, as key event)

How it works:
Gonadotropin (luteinizing hormone [LH] and follicle-stimulating hormone [FSH]) secretion from the pituitary is a key regulator of gonadal steroid biosynthesis. LH and FSH are heterodimeric glycoproteins composed of a hormone-specific beta subunit and a common alpha subunit (Norris 2007). The subunits are synthesized in pituitary gonadotropes and stored in secretory vesicles. Gonadotropin secretion by pituitary gonadotropes is regulated via gonadotropin releasing hormone (GnRH) signaling from the hypothalamus as well as by intrapituitary regulators of gonadotropin expression (e.g., activin, follistatin, inhibin) (Norris 2007; Habibi and Huggard 1998).

How it is measured or detected:
- Circulating concentrations of gonadotropins in humans and common mammalian models (e.g., rodents, many livestock species) can be directly measured using either commercial or custom immunoassays (e.g., enzyme-linked immunosorbent assays, radioimmunoassays, etc.).
- Similar immunoassay-based methods have been developed for quantifying gonadotropins in fish (e.g., (Govoroun et al. 1998; Amano et al. 2000; Kah et al. 1989; Prat et al. 1996)). However, at present, antibodies specific for distinguishing LH and FSH are only available for a limited number of species, primarily salmonids (Levavi-Sivan et al. 2010).
- Expression of mRNAs coding for luteinizing hormone beta subunit (lhb) and follicle-stimulating hormone beta subunit (fshb) tend to fluctuate in parallel in repeat-spawning fish and plasma concentrations LH and FSH in tilapia were also shown to fluctuate in parallel (reviewed in (Levavi-Sivan et al. 2010). Consequently, the two gonadotropins are treated non-specifically for the purposes of the current key event.
- For small fish species limited plasma volumes relative to the sensitivity of the available immunoassay methods may impose limits on the ability to measure this key event directly and reliably.

Taxonomic applicability:
A functional hypothalamic-pituitary-gonadal axis involving GnRH and gonadotropin-mediated regulation of reproductive functions is a vertebrate trait (Sower et al. 2009). The taxonomic applicability of this key event is limited to chordates.

References:
-
Amano M, Iigo M, Ikuta K, Kitamura S, Yamada H, Yamamori K. 2000. Roles of melatonin in gonadal maturation of underyearling precocious male masu salmon. General and comparative endocrinology 120(2): 190-197.
- Cheng GF, Yuen CW, Ge W. 2007. Evidence for the existence of a local activin follistatin negative feedback loop in the goldfish pituitary and its regulation by activin and gonadal steroids. The Journal of endocrinology 195(3): 373-384.
- Govoroun M, Chyb J, Breton B. 1998. Immunological cross-reactivity between rainbow trout GTH I and GTH II and their alpha and beta subunits: application to the development of specific radioimmunoassays. General and comparative endocrinology 111(1): 28-37.
- Habibi HR, Huggard DL. 1998. Testosterone regulation of gonadotropin production in goldfish. Comparative biochemistry and physiology Part C, Pharmacology, toxicology & endocrinology 119(3): 339-344.
- Kah O, Pontet A, Nunez Rodriguez J, Calas A, Breton B. 1989. Development of an enzyme-linked immunosorbent assay for goldfish gonadotropin. Biology of reproduction 41(1): 68-73.
- Levavi-Sivan B, Bogerd J, Mananos EL, Gomez A, Lareyre JJ. 2010. Perspectives on fish gonadotropins and their receptors. General and comparative endocrinology 165(3): 412-437.
- Norris DO. 2007. Vertebrate Endocrinology. Fourth ed. New York: Academic Press.
- Oakley AE, Clifton DK, Steiner RA. 2009. Kisspeptin signaling in the brain. Endocrine reviews 30(6): 713-743.
- Prat F, Sumpter JP, Tyler CR. 1996. Validation of radioimmunoassays for two salmon gonadotropins (GTH I and GTH II) and their plasma concentrations throughout the reproductivecycle in male and female rainbow trout (Oncorhynchus mykiss). Biology of reproduction 54(6): 1375-1382.
- Sower SA, Freamat M, Kavanaugh SI. 2009. The origins of the vertebrate hypothalamic-pituitary-gonadal (HPG) and hypothalamic-pituitary-thyroid (HPT) endocrine systems: new insights from lampreys. General and comparative endocrinology 161(1): 20-29.
- Trudeau VL, Spanswick D, Fraser EJ, Lariviére K, Crump D, Chiu S, et al. 2000. The role of amino acid neurotransmitters in the regulation of pituitary gonadotropin release in fish. Biochemistry and Cell Biology 78: 241-259.
- Trudeau VL. 1997. Neuroendocrine regulation of gonadotropin II release and gonadal growth in the goldfish, Carassius auratus. Reviews of Reproduction 2: 55-68.